Bcor (MGI:MGI:1918708)
Organism: Mus musculus
Type: Gene Ontology causal activity model

Annotated activities:
- Bcor has RNA polymerase II transcription regulatory region sequence-specific DNA binding [direct assay: PMID 25331958]
- Bcor acts causally upstream of or within negative regulation of transcription by RNA polymerase II [direct assay: PMID 12776190]
- Bcor acts causally upstream of or within blastocyst hatching [mutant phenotype: PMID 27869233]
- Bcor has protein binding; input Mllt3 [physical interaction: PMID 12776190]
- Bcor has protein binding; input Irf8 [physical interaction: PMID 25331958]
- Bcor has transcription corepressor activity [physical interaction: PMID 12776190]
Other statements:
- Bcor (located in nucleus) [sequence orthology: PMID 25331958]